MNXR202798: reaction in the MetaNetX namespace

Reaction: 3-(imidazol-5-yl)pyruvate + NH4(+) + H2O2 = D-histidine + O2 + H2O
Mass and charge balanced.
Compounds:
- 3-(imidazol-5-yl)pyruvate (MNXM1103; chebi:58133), C6H5N2O3, charge -1, SMILES O=C([O-])C(=O)CC1=CN=CN1
- NH4(+) (MNXM729302; chebi:28938), H4N, charge 1, SMILES [H][N+]([H])([H])[H]
- H2O2 (MNXM732620; chebi:16240), H2O2, charge 0, SMILES [H]OO[H]
- D-histidine (MNXM1108519; chebi:142967), C6H9N3O2, charge 0, SMILES [NH3+][C@H](CC1=CNC=N1)C(=O)[O-]
- O2 (MNXM735438; chebi:15379), O2, charge 0, SMILES O=O
- H2O (WATER; mnx:WATER), H2O, charge 0, SMILES [H]O[H]

The same reaction in each source database:
- Rhea 78227: D-histidine + O2 + H2O = 3-(imidazol-5-yl)pyruvate + H2O2 + NH4(+)
